# dTDP-3-amino-3,6-dideoxy-D-glucose
KEGG compound C11925
Also called: dTDP-3-amino-3,6-dideoxy-alpha-D-glucopyranose; dTDP-3-amino-3,6-dideoxy-alpha-D-glucose

Properties
  Formula: C16H27N3O14P2
  Exact mass: 547.0968
  Mol weight: 547.34

Reactions
  dTDP-3-oxo-6-deoxy-D-glucose + L-Glutamate <=> dTDP-3-amino-3,6-dideoxy-D-glucose + 2-Oxoglutarate (R06423, EC 2.6.1.89)
  dTDP-3-amino-3,6-dideoxy-D-glucose + 2 S-Adenosyl-L-methionine <=> dTDP-D-mycaminose + 2 S-Adenosyl-L-homocysteine + 2 H+ (R06439, EC 2.1.1.235)
  Acetyl-CoA + dTDP-3-amino-3,6-dideoxy-D-glucose <=> CoA + dTDP-3-acetamido-3,6-dideoxy-alpha-D-glucose (R12549, EC 2.3.1.-)

Pathways
  Polyketide sugar unit biosynthesis (map00523)
  O-Antigen nucleotide sugar biosynthesis (map00541)
  Metabolic pathways (map01100)
  Biosynthesis of secondary metabolites (map01110)
  Biosynthesis of nucleotide sugars (map01250)

Modules
  dTDP-D-mycaminose biosynthesis (M00796)
  dTDP-Qui3NAc biosynthesis, Glc-1P => dTDP-Qui3NAc (M01024)

Classification
  Nucleotide sugars [br08020.html] > Monosaccharides vs nucleotides

Cross-references
  PubChem: 14086
  ChEBI: 63264
  PDB-CCD: T3Q[PDBj]
  J-GLOBAL: J1.150.878B
